Pathway figure: Ancillary activity: Beyond core metabolism in immune cells
Paper: Ancillary activity: Beyond core metabolism in immune cells. Daniel J. Puleston, et al. Cell Metab. ;26(1):131-141. PMC5546226, F2
Candidate Mus musculus genes, from OCR of the figure and alias matching: H20, Oat, Smo

Caption: Polyamine synthesis proceeds with the decarboxylation of ornithine to form putrescine via the action of ornithine decarboxylase (ODC). Spermidine and spermine are then formed in step-wise fashion by spermidine synthase (SPDS) and spermine synthase (SPMS). Both SPDS and SPMS utilize decarboxylated S-adenosylmethionine, a product of S-adenosylmethionine decarboxylase (AdoMetDC), as a substrate for spermidine and spermine synthesis. Together with ODC, AdoMetDC comprise the rate-limiting steps of polyamine synthesis. During catabolism, spermine can be directly oxidized to spermidine by spermine oxidase (SMO). Induction of Spermidine/Spermine N1-acetyltransferase (SSAT), the rate-limiting step of polyamine catabolism, results in N1-acetylated forms of spermine and spermidine. Through the subsequent activity of polyamine oxidase (PAO) spermine can be converted to spermidine and spermidine to putrescine. The precursor to polyamine synthesis, ornithine, is synthesised by multiple routes. As an intermediate of the urea cycle, ornithine is synthesised from arginine by arginase. The urea cycle may also act as a vehicle to link the TCA cycle to polyamine synthesis as aspartate is used to form argininosuccinate that is subsequently combined with fumarate to make arginine. Arginine may also be taken up as a substrate and synthesised directly to ornithine. Both proline and glutamate can feed into ornithine synthesis through Δ1-Pyrroline 5-carboxylate that once catalyzed to Glutamate-γ-semialdehyde can be converted to ornithine by ornithine acetyltransferase (OAT). Finally, glutamine can also feed into the urea cycle via carbamoyl phosphate that enters the cycle at citrulline (not shown).
